5alpha-cholesta-8-en-3-one (cpd25366) in ModelSEED biochemistry

formula C27H44O, charge 0, mass 384.0; SMILES CC(C)CCC[C@@H](C)[C@H]1CC[C@H]2C3=C(CC[C@]12C)[C@@]1(C)CCC(=O)C[C@@H]1CC3; InChIKey RZSXSHNNQBIPTL-ZSBATXSLSA-N

Synonyms: (5alpha)-cholest-8-en-3-one; 5alpha-cholest-8-en-3-one

MetaCyc CPD-8620; ChEBI 87056

Formed in:
- 4alpha-carboxy-5alpha-cholesta-8-en-3beta-ol + NAD-P-OR-NOP <=> CO2 + 5alpha-cholesta-8-en-3-one + NADH-P-OR-NOP (rxn26877, EC 1.1.1.170)
- NADP + 4alpha-carboxy-5alpha-cholesta-8-en-3beta-ol <=> NADPH + CO2 + 5alpha-cholesta-8-en-3-one (rxn37499, EC 1.1.1.170)
- NAD + 4alpha-carboxy-5alpha-cholesta-8-en-3beta-ol <=> NADH + CO2 + 5alpha-cholesta-8-en-3-one (rxn37500, EC 1.1.1.170)
Consumed in:
- NADPH + H+ + 5alpha-cholesta-8-en-3-one <=> NADP + Zymostenol (rxn26880, EC 1.1.1.270)